# Fexofenadine H1 Antihistamine Smooth Muscle Relaxation Action Pathway (SMP0174939, PW176625)

Organism: Homo sapiens
Category: Metabolite Pathway / Drug Action

## Description
Fexofenadine is a selective H1-antagonist for the symptomatic treatment of seasonal allergic rhinitis and chronic idiopathic urticaria. H1-antihistamines interfere with the agonist action of histamine at the H1 receptor and are administered to attenuate inflammatory process in order to treat conditions such as allergic rhinitis, allergic conjunctivitis, and urticaria. H1-antihistamines act on H1 receptors in T-cells to inhibit the immune response, in blood vessels to constrict dilated blood vessels, and in smooth muscles of lungs and intestines to relax those muscles. H1-antihistamines interfere with the agonist action of histamine at the H1 receptor and are administered to attenuate inflammatory process in order to treat conditions such as allergic rhinitis, allergic conjunctivitis, and urticaria. H1-antihistamines act on H1 receptors in T-cells to inhibit the immune response, in blood vessels to constrict dilated blood vessels, and in smooth muscles of lungs and intestines to relax those muscles. Allergies causes blood vessel dilation which causes swelling (edema) and fluid leakage. Fexofenadine also inhibits the H1 histamine receptor on bronchiole smooth muscle myocytes. This normally activates the Gq signalling cascade which activates phospholipase C which catalyzes the production of Inositol 1,4,5-trisphosphate (IP3) and Diacylglycerol (DAG). Because of the inhibition, IP3 doesn't activate the release of calcium from the sarcoplasmic reticulum, and DAG doesn't activate the release of calcium into the cytosol of the endothelial cell. This causes a low concentration of calcium in the cytosol, and it, therefore, cannot bind to calmodulin.Calcium bound calmodulin is required for the activation of myosin light chain kinase. This prevents the phosphorylation of myosin light chain 3, causing an accumulation of myosin light chain 3. This causes muscle relaxation, opening up the bronchioles in the lungs, making breathing easier.

## Proteins
Protein kinase C alpha type (PRKCA, P17252); Myosin light chain kinase, smooth muscle (MYLK, Q15746); Histamine H1 receptor (HRH1, P35367); Voltage-dependent P/Q-type calcium channel subunit alpha-1A (CACNA1A, O00555); Voltage-dependent L-type calcium channel subunit beta-1 (CACNB1, Q02641); Voltage-dependent calcium channel subunit alpha-2/delta-2 (CACNA2D2, Q9NY47); Inositol 1,4,5-trisphosphate receptor type 1 (ITPR1, Q14643); Myosin light chain 3 (MYL3, P08590); Calmodulin-1 (CALM1, P0DP23); Phospholipase; Calmodulin; Kinase

## Genes in the diagram
GNAQ, PLCB1, PPP1CB

## Compounds and other labels in the diagram
Calcium; diacylglycerol; Fexofenadine; Histamine; Inhibition; Inositol 1,4,5-trisphosphate; Magnesium; Manganese; Phosphatidylinositol 4,5-bisphosphate; Protein

## References
PMID 29126136, PMID 17139284, PMID 17016423, PMID 6387510, PMID 6385987, PMID 7925473, PMID 12508121, PMID 3417683, PMID 3357795, PMID 2789520, PMID 11118617, PMID 10760467, PMID 9628581, PMID 10198165